EC 1.5.1.3: dihydrofolate reductase (BRENDA) (part 3 of 34)
Reaction: 5,6,7,8-tetrahydrofolate + NADP+ = 7,8-dihydrofolate + NADPH + H+

Protein (continued):
- DHFR (Q9UUP5); Pneumocystis jirovecii [Cody 2015, Cody 2013]
- DHFR-TS (Q27552); Cryptosporidium hominis [Kumar 2014]
- dhfrXII (Q7BPB0); Klebsiella pneumoniae [Lamb 2014]
- dyrA (Q70YQ6) (sp. nov.); Moritella profunda [Xu 2003]
- folA (D1MX70); Photobacterium profundum [Murakami 2010]
- folA (D1MX71); Moritella yayanosii [Murakami 2010]
- folA (D1MX72); Moritella japonica [Murakami 2010]
- folA (D1MYR1); Shewanella violacea [Murakami 2010]
- folA (O30463); Mycobacterium avium [Boeck 2007, Bag 2009]
- folA (P00381); Lacticaseibacillus casei [Marques 2010]
- folA (P0A016); Staphylococcus aureus [Frey 2009]
- folA (P0A017); Staphylococcus aureus [Oefner 2009]
- folA (P0ABQ4); Escherichia coli, Escherichia coli K12 [Schnell 2004, Venkitakrishnan 2004, Swanwick 2006, Antikainen 2005, Iwakura 2006, Summerfield 2006, McElheny 2005, Svensson 2006, Boehr 2006, Boehr 2008, Ohmae 2008, Meinhold 2008, Takahashi 2007, Arai 2007, Chen 2007, Khavrutskii 2007, Groff 2009, Banjanac 2009, Batruch 2010, Horiuchi 2010, Stojkovic 2012, Srinivasan 2015a, Srinivasan 2015b, Liu 2014, Sah 2018]
- folA (P0ABQ4); further papers [Wan 2021, Kaur 2020, Oyen 2017, Babu 2021, Kozlowski 2021, Rodrigues 2019]
- folA (P0ABQ4) (seleno- and telluromethionine-containing enzyme); Escherichia coli [Boles 1995]
- folA (P9WNX1); Mycobacterium tuberculosis, Mycobacterium tuberculosis H37Rv, Mycobacterium tuberculosis ATCC 25618 [Argyrou 2006, Ribeiro 2019]
- folA (Q60034); Thermotoga maritima, Thermotoga maritima DSM 3109 [Loveridge 2009, Guo 2013, Dams 2000]
- folA (Q834R2); Enterococcus faecalis, Enterococcus faecalis ATCC 29212 [Bourne 2014]
- hdrA (P15093); Haloferax volcanii, Haloferax volcanii DSM 3757 [Boroujerdi 2009, Pieper 1998]
- J7GQW2; Bombyx mori [Wang 2012]
- LAU_0427 (F2WM04) (bifunctional dihydrofolate reductase-thymidylate synthase, cf. EC 2.1.1.45); Lausannevirus [Mueller 2017]
- LBRM_06_0830 (A4H4P8); Leishmania braziliensis [Osorio 2013]
- LmjF06.0860 (P07382) (bifunctional dihydrofolate reductase-thymidylate synthase, cf. EC 2.1.1.45); Leishmania major [Bibi 2021]
- O02604; Plasmodium vivax [Kongsaeree 2005]
- P00383; Escherichia coli [Kamath 2010]
- P00383 (isozyme type II, R-plasmid encoded isoform R67); Escherichia coli [Krahn 2007]
- P00383 (plasmid-encoded R67 isoform); Escherichia coli [Divya 2007]
- P00383 (plasmid-encoded isoform R67); Escherichia coli [Chopra 2008]
- P13922; Plasmodium falciparum [Japrung 2005, Maitarad 2008, Fogel 2008b]
- P13922 (bifunctional thymidylate synthase-dihydrofolate reductase); Plasmodium falciparum [Dasgupta 2008]
- P16184; Pneumocystis carinii [Bag 2010, Cody 2015, Cody 2013]
- PKNH_0509600 (A0A384KN43) (bifunctional dihydrofolate reductase-thymidylate synthase, cf. EC 2.1.1.45); Plasmodium knowlesi, Plasmodium knowlesi H [Ittarat 2018]
- ptr2 (Q8I814); Trypanosoma cruzi [Labine 2020]
- Q07422; Toxoplasma gondii [Pelphrey 2007, Sharma 2013]
- Q27783; Trypanosoma brucei, Trypanosoma brucei 427, Trypanosoma brucei brucei [Gibson 2016, Kimuda 2019, Tassone 2021]
- Q27793; Trypanosoma cruzi [Schormann 2008, Schormann 2010, Osorio 2013]
- Q6FPH0; [Candida] glabrata [Liu 2009]
- S5M3K7; Leishmania panamensis [Osorio 2013]
- tcptr1 (O44029); Trypanosoma cruzi [Kimuda 2019]
- THY-1 (Q05762), THY-2 (Q05763) (THY-1 (Q05762): bifunctional dihydrofolate reductase-thymidylate synthase 1, cf. EC 2.1.1.45; THY-2 (Q05763): bifunctional dihydrofolate reductase-thymidylate synthase 2, cf. EC 2.1.1.45); Arabidopsis thaliana [Corral 2018]
- WUBG_00817 (J9F199) (sequence lacks a crucial, conserved 13 amino acid loop); Wuchereria bancrofti [Tobias 2018]

Reaction and mechanism:
- 5,6,7,8-tetrahydrofolate + NADP+ = 7,8-dihydrofolate + NADPH + H+ (Ala16, Ile51, Cys59, Ser108 and Ile164 are active site residues); Plasmodium falciparum [Adane 2009]
- 5,6,7,8-tetrahydrofolate + NADP+ = 7,8-dihydrofolate + NADPH + H+ (Ala16, Ile51, Cys59, Ser108 and Ile164 are active site residues, catalytic mechanism, overview); Plasmodium falciparum [Adane 2008]
- 5,6,7,8-tetrahydrofolate + NADP+ = 7,8-dihydrofolate + NADPH + H+ (analysis of higher energy conformational substrates by NMR relaxation dispersion. The maximum hydride transfer and steady-state turnover rates are governed by the dynamics of transitions between ground and excited states of the intermediates. Model of conformational changes during the catalytic cycle); Escherichia coli [Boehr 2006]
- 5,6,7,8-tetrahydrofolate + NADP+ = 7,8-dihydrofolate + NADPH + H+ (bifunctional proteins with DHFR and thymidylate synthase activity); Tetradesmus obliquus, Crithidia fasciculata, Daucus carota [Cella 1993]
- 5,6,7,8-tetrahydrofolate + NADP+ = 7,8-dihydrofolate + NADPH + H+ (binding of NADPH is accompanied by release of 38 water molecules, while binding of dihydrofolate is accompanied by the net uptake of water); Escherichia coli [Chopra 2008]
- 5,6,7,8-tetrahydrofolate + NADP+ = 7,8-dihydrofolate + NADPH + H+ (catalytic mechanism); Bacteria, Escherichia coli, Lacticaseibacillus casei, vertebrata, protozoa, Enterococcus faecium [Kraut 1987, Freisheim 1984, Morrison 1988]
- 5,6,7,8-tetrahydrofolate + NADP+ = 7,8-dihydrofolate + NADPH + H+ (cofactor binding mechanism, pH-dependence investigation); Escherichia coli [Morrison 1988]
- 5,6,7,8-tetrahydrofolate + NADP+ = 7,8-dihydrofolate + NADPH + H+ (donor carbon at the hydride transfer transition state resembles the reactant state more than the product state, whereas the acceptor carbon is more productlike, a symptom of transition state imbalance); Escherichia coli [Pu 2005]
- 5,6,7,8-tetrahydrofolate + NADP+ = 7,8-dihydrofolate + NADPH + H+ (in Plasmodium bifunctional thymidylate synthase-dihydrofolate reductase, the overall rate-limiting step is thymidylate synthase catalysis.If thymidylate synthase is in an activated liganded conformation, the dihydrofolate reductase is 2-fold activated. The thymidylate synthase rate is also reciprocally activated by 1.5-fold if dihydrolfolate reductase is in an activated, ligand-bound conformation); Plasmodium falciparum [Dasgupta 2008]
- 5,6,7,8-tetrahydrofolate + NADP+ = 7,8-dihydrofolate + NADPH + H+ (inhibitor binding mechanism); Gallus gallus, Escherichia coli, Homo sapiens, Sus scrofa, Bos taurus, Lacticaseibacillus casei, Enterococcus faecium, Mus musculus, Rattus norvegicus, Pigeon [Roth 1983, Baker 1969]
- 5,6,7,8-tetrahydrofolate + NADP+ = 7,8-dihydrofolate + NADPH + H+ (kinetic isotope effect analysis, enzyme requires no no donor-acceptor distance fluctuations and thus no gating); Escherichia coli [Wang 2006]
- 5,6,7,8-tetrahydrofolate + NADP+ = 7,8-dihydrofolate + NADPH + H+ (kinetic mechanism); Escherichia coli [Stone 1988]
- 5,6,7,8-tetrahydrofolate + NADP+ = 7,8-dihydrofolate + NADPH + H+ (model for hydrogen transfer includes contributions from quantum mechanical tunnelling coupled with protein motions that actively modulate the tunnelling distance); Escherichia coli [Swanwick 2006]
- 5,6,7,8-tetrahydrofolate + NADP+ = 7,8-dihydrofolate + NADPH + H+ (ordered kinetic mechanism at elevated temperature around 60°C, with NADPH binding first. More random mechanism at temperatures around 20°C with greatly reduced Km-value for 7,8-dihydrofolate. Rate-limiting hydride-transfer with a moderate enthalpy of activiation); Geobacillus stearothermophilus [Kim 2005]
- 5,6,7,8-tetrahydrofolate + NADP+ = 7,8-dihydrofolate + NADPH + H+ (pteridine-binding site); Lacticaseibacillus casei [Bolin 1982]
- 5,6,7,8-tetrahydrofolate + NADP+ = 7,8-dihydrofolate + NADPH + H+ (rapid equilibrium random mechanism); Bacteria [Kraut 1987]
- 5,6,7,8-tetrahydrofolate + NADP+ = 7,8-dihydrofolate + NADPH + H+ (rapid random equilibrium mechanism with NADPH and reduced acetylpyridine adenine nucleotide as cofactor); Escherichia coli [Stone 1988]
- 5,6,7,8-tetrahydrofolate + NADP+ = 7,8-dihydrofolate + NADPH + H+ (study on enzyme ternary complex with substrate analogue folates and oxidized NADP+ cofactor using NMR relaxation methods. Conformational exchanges of protein between a ground state with closed conformation of active site loops and an excited state with loops in occluded conformation. Fluctuations include motions of the nicotinamide ring of the cofactor into and out of the active site); Escherichia coli [McElheny 2005]
- 5,6,7,8-tetrahydrofolate + NADP+ = 7,8-dihydrofolate + NADPH + H+ (substrate and antifolate inhibitor methotrexate binding, modeling of three-dimensional structure); Heliothis virescens [Walker 2000]
- 5,6,7,8-tetrahydrofolate + NADP+ = 7,8-dihydrofolate + NADPH + H+ (substrate and cofactor binding mechanism); Bacteria [Kraut 1987]
- 5,6,7,8-tetrahydrofolate + NADP+ = 7,8-dihydrofolate + NADPH + H+ (the active-site loop dynamics access a closed conformation, and the accompanying closed to occluded rate constant is comparable to the maximum pH-independent hydride transfer rate constant. The closed to occluded conformational transition in the product ternary complex is a prerequisite for progression through the catalytic cycle. The rate of this process places an effective limit on the maximum rate of the hydride transfer step. The dynamics of the C-terminally associated region is pH-dependent, but the dynamics of the active-site loops and cofactor binding cleft are pH-independent); Escherichia coli [Boehr 2008]
- 5,6,7,8-tetrahydrofolate + NADP+ = 7,8-dihydrofolate + NADPH + H+ (the product (tetrahydrofolate) dissociation step that is the rate-limiting step in Escherichia coli DHFR is significantly accelerated in spDHFR so that hydride transfer or a preceding step is rate-limiting); Streptococcus pneumoniae [Lee 2010]
- 5,6,7,8-tetrahydrofolate + NADP+ = 7,8-dihydrofolate + NADPH + H+ (transfer of a proR hydride from the C4 atom of NADPH to the C6 position of the dihydropterin ring of DHF, mechanism of the proton and hydride transfer reaction, active site residues D27 and Y100 play a synergistic role in facilitating both the proton transfer and subsequent hydride transfer steps. Residue D27 appears to have a greater effect on the overall rate of conversion of DHF to tetrahydrofolate, Y100 plays an important electrostatic role in modulating the pKa of the N5 of DHF to enable the preprotonation of DHF by an active site water molecule. The D27 and Y100 residues function synergistically to provide an active site environment for the solvent-assisted protonation of N5 and to position the reacting substrates, NADPH and DHF, properly); Escherichia coli [Liu 2014]

References:
[Kraut 1987] Kraut, J.; Matthews, D.A. Dihydrofolate reductase (1987), Biol. Macromol. and Assem. (Junak, F. , McPherson, eds. ), 3, 1-71.
[Freisheim 1984] Freisheim, J.H.; Matthews, D.A. The comparative biochemistry of dihydrofolate reductase (1984), Folate Antagonists Ther. Agents (Sirotnak, F. M. , ed. ), 1, 69-131.
[Roth 1983] Roth, B.; Bliss, E.; Beddell, C.R. Inhibitors of dihydrofolate reductase (1983), Top. Mol. Struct. Biol., 3, 363-393.
[Baker 1969] Baker, B.R. Tissue-specific irreversible inhibitors of dihydrofolic reductase (1969), Acc. Chem. Res., 2, 129-136.
[Morrison 1988] Morrison, J.F.; Stone, S.R. Mechanism of the reaction catalyzed by dihydrofolate reductase from Escherichia coli: pH and deuterium isotope effects with NADPH as the variable substrate (1988), Biochemistry, 27, 5499-5506.
[Bolin 1982] Bolin, J.T.; Filman, D.J.; Matthews, D.A.; Hamlin, R.C.; Kraut, J. Crystal structures of Escherichia coli and Lactobacillus casei dihydrofolate reductase refined at 1.7 A resolution. I. General features and binding of methotrexate (1982), J. Biol. Chem., 257, 13650-13662.
[Stone 1988] Stone, S.R.; Morrison, J.F. Dihydrofolate reductase from Escherichia coli: the kinetic mechanism with NADPH and reduced acetylpyridine adenine dinucleotide phosphate as substrates (1988), Biochemistry, 27, 5493-5499.
[Boles 1995] Boles, J.O.; Lewinski, K.; Kuncle, M.G.; Hatada, M.; Lebioda, L.; Dunlap, R.B.; Odom, J.D. Expression, characterization and crystallographic analysis of telluromethionyl dihydrofolate reductase (1995), Acta Crystallogr. Sect. D, 51, 731-739.
[Cella 1993] Cella, R.; Parisi, B. Dihydrofolate reductase and thymidylate synthase in plants: An open problem (1993), Physiol. Plant., 88, 509-521.
[Walker 2000] Walker, V.K.; Tyshenko, M.G.; Kuiper, M.J.; Dargar, R.V.; Yuhas, D.A.; Cruickshank, P.A.; Chaguturu, R. Tobacco budworm dihydrofolate reductase is a promising target for insecticide discovery (2000), Eur. J. Biochem., 267, 394-402.
[Schnell 2004] Schnell, J.R.; Dyson, H.J.; Wright, P.E. Structure, dynamics, and catalytic function of dihydrofolate reductase (2004), Annu. Rev. Biophys. Biomol. Struct., 33, 119-140.
[Venkitakrishnan 2004] Venkitakrishnan, R.P.; Zaborowski, E.; McElheny, D.; Benkovic, S.J.; Dyson, H.J.; Wright, P.E. Conformational changes in the active site loops of dihydrofolate reductase during the catalytic cycle (2004), Biochemistry, 43, 16046-16055.
[Xu 2003] Xu, Y.; Feller, G.; Gerday, C.; Glansdorff, N. Moritella cold-active dihydrofolate reductase: are there natural limits to optimization of catalytic efficiency at low temperature? (2003), J. Bacteriol., 185, 5519-5526.
[Swanwick 2006] Swanwick, R.S.; Maglia, G.; Tey, L.H.; Allemann, R.K. Coupling of protein motions and hydrogen transfer during catalysis by Escherichia coli dihydrofolate reductase (2006), Biochem. J., 394, 259-265.
[Kim 2005] Kim, H.S.; Damo, S.M.; Lee, S.Y.; Wemmer, D.; Klinman, J.P. Structure and hydride transfer mechanism of a moderate thermophilic dihydrofolate reductase from Bacillus stearothermophilus and comparison to its mesophilic and hyperthermophilic homologues (2005), Biochemistry, 44, 11428-11439.
[Antikainen 2005] Antikainen, N.M.; Smiley, R.D.; Benkovic, S.J.; Hammes, G.G. Conformation coupled enzyme catalysis: single-molecule and transient kinetics investigation of dihydrofolate reductase (2005), Biochemistry, 44, 16835-16843.
[Pu 2005] Pu, J.; Ma, S.; Garcia-Viloca, M.; Gao, J.; Truhlar, D.G.; Kohen, A. Nonperfect synchronization of reaction center rehybridization in the transition state of the hydride transfer catalyzed by dihydrofolate reductase (2005), J. Am. Chem. Soc., 127, 14879-14886.
[Iwakura 2006] Iwakura, M.; Maki, K.; Takahashi, H.; Takenawa, T.; Yokota, A.; Katayanagi, K.; Kamiyama, T.; Gekko, K. Evolutional design of a hyperactive cysteine- and methionine-free mutant of Escherichia coli dihydrofolate reductase (2006), J. Biol. Chem., 281, 13234-13246.
[Summerfield 2006] Summerfield, R.L.; Daigle, D.M.; Mayer, S.; Mallik, D.; Hughes, D.W.; Jackson, S.G.; Sulek, M.; Organ, M.G.; Brown, E.D.; Junop, M.S. A 2.13 A structure of E. coli dihydrofolate reductase bound to a novel competitive inhibitor reveals a new binding surface involving the M20 loop region (2006), J. Med. Chem., 49, 6977-6986.
[Argyrou 2006] Argyrou, A.; Vetting, M.W.; Aladegbami, B.; Blanchard, J.S. Mycobacterium tuberculosis dihydrofolate reductase is a target for isoniazid (2006), Nat. Struct. Mol. Biol., 13, 408-413.
[Kongsaeree 2005] Kongsaeree, P.; Khongsuk, P.; Leartsakulpanich, U.; Chitnumsub, P.; Tarnchompoo, B.; Walkinshaw, M.D.; Yuthavong, Y. Crystal structure of dihydrofolate reductase from Plasmodium vivax: pyrimethamine displacement linked with mutation-induced resistance (2005), Proc. Natl. Acad. Sci. USA, 102, 13046-13051.
[McElheny 2005] McElheny, D.; Schnell, J.R.; Lansing, J.C.; Dyson, H.J.; Wright, P.E. Defining the role of active-site loop fluctuations in dihydrofolate reductase catalysis (2005), Proc. Natl. Acad. Sci. USA, 102, 5032-5037.
[Wang 2006] Wang, L.; Goodey, N.M.; Benkovic, S.J.; Kohen, A. Coordinated effects of distal mutations on environmentally coupled tunneling in dihydrofolate reductase (2006), Proc. Natl. Acad. Sci. USA, 103, 15753-15758.
[Japrung 2005] Japrung, D.; Chusacultanachai, S.; Yuvaniyama, J.; Wilairat, P.; Yuthavong, Y. A simple dual selection for functionally active mutants of Plasmodium falciparum dihydrofolate reductase with improved solubility (2005), Protein Eng. Des. Sel., 18, 457-464.
[Svensson 2006] Svensson, A.K.; Zitzewitz, J.A.; Matthews, C.R.; Smith, V.F. The relationship between chain connectivity and domain stability in the equilibrium and kinetic folding mechanisms of dihydrofolate reductase from E.coli (2006), Protein Eng. Des. Sel., 19, 175-185.
[Boehr 2006] Boehr, D.D.; McElheny, D.; Dyson, H.J.; Wright, P.E. The dynamic energy landscape of dihydrofolate reductase catalysis (2006), Science, 313, 1638-1642.
[Krahn 2007] Krahn, J.M.; Jackson, M.R.; DeRose, E.F.; Howell, E.E.; London, R.E. Crystal structure of a type II dihydrofolate reductase catalytic ternary complex (2007), Biochemistry, 46, 14878-14888.
[Dasgupta 2008] Dasgupta, T.; Anderson, K.S. Probing the role of parasite-specific, distant structural regions on communication and catalysis in the bifunctional thymidylate synthase-dihydrofolate reductase from Plasmodium falciparum (2008), Biochemistry, 47, 1336-1345.
[Boehr 2008] Boehr, D.D.; Dyson, H.J.; Wright, P.E. Conformational relaxation following hydride transfer plays a limiting role in dihydrofolate reductase catalysis (2008), Biochemistry, 47, 9227-9233.
[Ohmae 2008] Ohmae, E.; Tatsuta, M.; Abe, F.; Kato, C.; Tanaka, N.; Kunugi, S.; Gekko, K. Effects of pressure on enzyme function of Escherichia coli dihydrofolate reductase (2008), Biochim. Biophys. Acta, 1784, 1115-1121.
[Meinhold 2008] Meinhold, L.; Clement, D.; Tehei, M.; Daniel, R.; Finney, J.L.; Smith, J.C. Protein dynamics and stability: the distribution of atomic fluctuations in thermophilic and mesophilic dihydrofolate reductase derived using elastic incoherent neutron scattering (2008), Biophys. J., 94, 4812-4818.
[Boeck 2007] Boeck, R.A.; Soulages, J.L.; Barrow, W.W. Substrate and inhibitor specificity of Mycobacterium avium dihydrofolate reductase (2007), FEBS J., 274, 3286-3298.
[Takahashi 2007] Takahashi, H.; Arai, M.; Takenawa, T.; Sota, H.; Xie, Q.H.; Iwakura, M. Stabilization of hyperactive dihydrofolate reductase by cyanocysteine-mediated backbone cyclization (2007), J. Biol. Chem., 282, 9420-9429.
[Chopra 2008] Chopra, S.; Dooling, R.M.; Horner, C.G.; Howell, E.E. A balancing act between net uptake of water during dihydrofolate binding and net release of water upon NADPH binding in R67 dihydrofolate reductase (2008), J. Biol. Chem., 283, 4690-4698.
[Maitarad 2008] Maitarad, P.; Saparpakorn, P.; Hannongbua, S.; Kamchonwongpaisan, S.; Tarnchompoo, B.; Yuthavong, Y. Particular interaction between pyrimethamine derivatives and quadruple mutant type dihydrofolate reductase of Plasmodium falciparum: CoMFA and quantum chemical calculations studies (2008), J. Enzyme Inhib. Med. Chem., 24, 471-479.
[Pelphrey 2007] Pelphrey, P.M.; Popov, V.M.; Joska, T.M.; Beierlein, J.M.; Bolstad, E.S.; Fillingham, Y.A.; Wright, D.L.; Anderson, A.C. Highly efficient ligands for dihydrofolate reductase from Cryptosporidium hominis and Toxoplasma gondii inspired by structural analysis (2007), J. Med. Chem., 50, 940-950.
[Arai 2007] Arai, M.; Kondrashkina, E.; Kayatekin, C.; Matthews, C.R.; Iwakura, M.; Bilsel, O. Microsecond hydrophobic collapse in the folding of Escherichia coli dihydrofolate reductase, an alpha/beta-type protein (2007), J. Mol. Biol., 368, 219-229.
[Chen 2007] Chen, J.; Dima, R.I.; Thirumalai, D. Allosteric communication in dihydrofolate reductase: signaling network and pathways for closed to occluded transition and back (2007), J. Mol. Biol., 374, 250-266.
[Fogel 2008b] Fogel, G.B.; Cheung, M.; Pittman, E.; Hecht, D. In silico screening against wild-type and mutant Plasmodium falciparum dihydrofolate reductase (2008), J. Mol. Graph. Model., 26, 1145-1152.
[Divya 2007] Divya, N.; Grifith, E.; Narayana, N. Structure of the Q67H mutant of R67 dihydrofolate reductase-NADP+ complex reveals a novel cofactor binding mode (2007), Protein Sci., 16, 1063-1068.
[Khavrutskii 2007] Khavrutskii, I.V.; Price, D.J.; Lee, J.; Brooks, C.L. Conformational change of the methionine 20 loop of Escherichia coli dihydrofolate reductase modulates pKa of the bound dihydrofolate (2007), Protein Sci., 16, 1087-1100.
[Schormann 2008] Schormann, N.; Senkovich, O.; Walker, K.; Wright, D.L.; Anderson, A.C.; Rosowsky, A.; Ananthan, S.; Shinkre, B.; Velu, S.; Chattopadhyay, D. Structure-based approach to pharmacophore identification, in silico screening, and three-dimensional quantitative structure-activity relationship studies for inhibitors of Trypanosoma cruzi dihydrofolate reductase function (2008), Proteins, 73, 889-901.
[Oefner 2009] Oefner, C.; Parisi, S.; Schulz, H.; Lociuro, S.; Dale, G.E. Inhibitory properties and X-ray crystallographic study of the binding of AR-101, AR-102 and iclaprim in ternary complexes with NADPH and dihydrofolate reductase from Staphylococcus aureus (2009), Acta Crystallogr. Sect. D, 65, 751-757.
[Groff 2009] Groff, D.; Thielges, M.C.; Cellitti, S.; Schultz, P.G.; Romesberg, F.E. Efforts toward the direct experimental characterization of enzyme microenvironments: tyrosine100 in dihydrofolate reductase (2009), Angew. Chem. Int. Ed. Engl., 48, 3478-3481.
[Liu 2009] Liu, J.; Bolstad, D.B.; Smith, A.E.; Priestley, N.D.; Wright, D.L.; Anderson, A.C. Probing the active site of Candida glabrata dihydrofolate reductase with high resolution crystal structures and the synthesis of new inhibitors (2009), Chem. Biol. Drug Des., 73, 62-74.
[Adane 2009] Adane, L.; Patel, D.S.; Bharatam, P.V. Shape- and chemical feature-based 3D-pharmacophore model generation and virtual screening: identification of potential leads for P. falciparum DHFR enzyme inhibition (2009), Chem. Biol. Drug Des., 75, 115-126.
[Adane 2008] Adane, L.; Bharatam, P.V. Modelling and informatics in the analysis of P. falciparum DHFR enzyme inhibitors (2008), Curr. Med. Chem., 15, 1552-1569.
[Banjanac 2009] Banjanac, M.; Tatic, I.; Ivezic, Z.; Tomic, S.; Dumic, J. Pyrimido-pyrimidines: A novel class of dihydrofolate reductase inhibitors (2009), Food Technol. Biotechnol., 47, 236-245.
[Frey 2009] Frey, K.M.; Liu, J.; Lombardo, M.N.; Bolstad, D.B.; Wright, D.L.; Anderson, A.C. Crystal structures of wild-type and mutant methicillin-resistant Staphylococcus aureus dihydrofolate reductase reveal an alternate conformation of NADPH that may be linked to trimethoprim resistance (2009), J. Mol. Biol., 387, 1298-1308.
[Bag 2009] Bag, S.; Tawari, N.; Degani, M. Insight into inhibitory activity of mycobacterial dihydrofolate reductase inhibitors by in-silico molecular modeling approaches (2009), QSAR Comb. Sci., 28, 296-311.
[Lee 2010] Lee, J.; Yennawar, N.H.; Gam, J.; Benkovic, S.J. Kinetic and structural characterization of dihydrofolate reductase from Streptococcus pneumoniae (2010), Biochemistry, 49, 195-206.
[Bag 2010] Bag, S.; Tawari, N.R.; Degani, M.S.; Queener, S.F. Design, synthesis, biological evaluation and computational investigation of novel inhibitors of dihydrofolate reductase of opportunistic pathogens (2010), Bioorg. Med. Chem., 18, 3187-3197.
[Schormann 2010] Schormann, N.; Velu, S.E.; Murugesan, S.; Senkovich, O.; Walker, K.; Chenna, B.C.; Shinkre, B.; Desai, A.; Chattopadhyay, D. Synthesis and characterization of potent inhibitors of Trypanosoma cruzi dihydrofolate reductase (2010), Bioorg. Med. Chem., 18, 4056-4066.
[Marques 2010] Marques, S.M.; Enyedy, E.A.; Supuran, C.T.; Krupenko, N.I.; Krupenko, S.A.; Santos, M.A. Pteridine-sulfonamide conjugates as dual inhibitors of carbonic anhydrases and dihydrofolate reductase with potential antitumor activity (2010), Bioorg. Med. Chem., 18, 5081-5089.
[Batruch 2010] Batruch, I.; Javasky, E.; Brown, E.D.; Organ, M.G.; Johnson, P.E. Thermodynamic and NMR analysis of inhibitor binding to dihydrofolate reductase (2010), Bioorg. Med. Chem., 18, 8485-8492.
[Murakami 2010] Murakami, C.; Ohmae, E.; Tate, S.; Gekko, K.; Nakasone, K.; Kato, C. Cloning and characterization of dihydrofolate reductases from deep-sea bacteria (2010), J. Biochem., 147, 591-599.
[Kamath 2010] Kamath, G.; Howell, E.; Agarwal, P. The tail wagging the dog: Insights into catalysis in R67 dihydrofolate reductase (2010), Biochemistry, 49, 9078-9088.
[Horiuchi 2010] Horiuchi, Y.; Ohmae, E.; Tate, S.; Gekko, K. Coupling effects of distal loops on structural stability and enzymatic activity of Escherichia coli dihydrofolate reductase revealed by deletion mutants (2010), Biochim. Biophys. Acta, 1804, 846-855.
[Stojkovic 2012] Stojkovic, V.; Perissinotti, L.L.; Willmer, D.; Benkovic, S.J.; Kohen, A. Effects of the donor-acceptor distance and dynamics on hydride tunneling in the dihydrofolate reductase catalyzed reaction (2012), J. Am. Chem. Soc., 134, 1738-1745.
[Wang 2012] Wang, W.; Gao, J.; Wang, J.; Liu, C.; Meng, Y. Cloning, expression and enzymatic properties analysis of dihydrofolate reductase gene from the silkworm, Bombyx mori (2012), Mol. Biol. Rep., 39, 10285-10291.
[Boroujerdi 2009] Boroujerdi, A.F.; Young, J.K. NMR-derived folate-bound structure of dihydrofolate reductase 1 from the halophile Haloferax volcanii (2009), Biopolymers, 91, 140-114.
[Pieper 1998] Pieper, U.; Kapadia, G.; Mevarech, M.; Herzberg, O. Structural features of halophilicity derived from the crystal structure of dihydrofolate reductase from the Dead Sea halophilic archaeon, Haloferax volcanii (1998), Structure, 6, 75-88.
[Cody 2015] Cody, V.; Pace, J.; Namjoshi, O.; Gangjee, A. Structure-activity correlations for three pyrido[2,3-d]pyrimidine antifolates binding to human and Pneumocystis carinii dihydrofolate reductase (2015), Acta Crystallogr. Sect. F, 71, 799-803 .
[Cody 2013] Cody, V.; Pace, J.; Queener, S.; Adair, O.; Gangjee, A. Kinetic and structural analysis for potent antifolate inhibition of Pneumocystis jirovecii, Pneumocystis carinii, and human dihydrofolate reductases and their active-site variants (2013), Antimicrob. Agents Chemother., 57, 2669-2677 .
[Lamb 2014] Lamb, K.M.; Lombardo, M.N.; Alverson, J.; Priestley, N.D.; Wright, D.L.; Anderson, A.C. Crystal structures of Klebsiella pneumoniae dihydrofolate reductase bound to propargyl-linked antifolates reveal features for potency and selectivity (2014), Antimicrob. Agents Chemother., 58, 7484-7491 .
[Sharma 2013] Sharma, H.; Landau, M.; Vargo, M.; Spasov, K.; Anderson, K. First three-dimensional structure of Toxoplasma gondii thymidylate synthase-dihydrofolate reductase Insights for catalysis, interdomain interactions, and substrate channeling (2013), Biochemistry, 52, 7305-7317 .
[Bourne 2014] Bourne, C.; Wakeham, N.; Webb, N.; Nammalwar, B.; Bunce, R.; Berlin, K.; Barrow, W. The structure and competitive substrate inhibition of dihydrofolate reductase from Enterococcus faecalis reveal restrictions to cofactor docking (2014), Biochemistry, 53, 1228-1238 .
[Osorio 2013] Osorio, E.; Aguilera, C.; Naranjo, N.; Mari­n, M.; Muskus, C. Biochemical characterization of the bifunctional enzyme dihydrofolate reductase-thymidylate synthase from Leishmania (Viannia) and its evaluation as a drug target (2013), Biomedica, 33, 393-401 .
[Kumar 2014] Kumar, V.P.; Cisneros, J.A.; Frey, K.M.; Castellanos-Gonzalez, A.; Wang, Y.; Gangjee, A.; White, A.C.; Jorgensen, W.L.; Anderson, K.S. Structural studies provide clues for analog design of specific inhibitors of Cryptosporidium hominis thymidylate synthase-dihydrofolate reductase (2014), Bioorg. Med. Chem. Lett., 24, 4158-4161 .
[Srinivasan 2015a] Srinivasan, B.; Tonddast-Navaei, S.; Skolnick, J. Ligand binding studies, preliminary structure-activity relationship and detailed mechanistic characterization of 1-phenyl-6,6-dimethyl-1,3,5-triazine-2,4-diamine derivatives as inhibitors of Escherichia coli dihydrofolate reductase (2015), Eur. J. Med. Chem., 103, 600-614 .
[Srinivasan 2015b] Srinivasan, B.; Skolnick, J. Insights into the slow-onset tight-binding inhibition of Escherichia coli dihydrofolate reductase detailed mechanistic characterization of pyrrolo [3,2-f] quinazoline-1,3-diamine and its derivatives as novel tight-binding inhibitors (2015), FEBS J., 282, 1922-1938 .
[Gibson 2016] Gibson, M.W.; Dewar, S.; Ong, H.B.; Sienkiewicz, N.; Fairlamb, A.H. Trypanosoma brucei DHFR-TS revisited characterisation of a bifunctional and highly unstable recombinant dihydrofolate reductase-thymidylate synthase (2016), PLoS Negl. Trop. Dis., 10, e0004714 .
[Liu 2014] Liu, C.T.; Francis, K.; Layfield, J.P.; Huang, X.; Hammes-Schiffer, S.; Kohen, A.; Benkovic, S.J. Escherichia coli dihydrofolate reductase catalyzed proton and hydride transfers temporal order and the roles of Asp27 and Tyr100 (2014), Proc. Natl. Acad. Sci. USA, 111, 18231-18236 .
[Loveridge 2009] Loveridge, E.; Rodriguez, R.; Swanwick, R.; Allemann, R. Effect of dimerization on the stability and catalytic activity of dihydrofolate reductase from the hyperthermophile Thermotoga maritima (2009), Biochemistry, 48, 5922-5933 .
[Guo 2013] Guo, J.; Loveridge, E.J.; Luk, L.Y.; Allemann, R.K. Effect of dimerization on dihydrofolate reductase catalysis (2013), Biochemistry, 52, 3881-3887 .
[Dams 2000] Dams, T.; Auerbach, G.; Bader, G.; Jacob, U.; Ploom, T.; Huber, R.; Jaenicke, R. The crystal structure of dihydrofolate reductase from Thermotoga maritima Molecular features of thermostability (2000), J. Mol. Biol., 297, 659-672 .
[Sah 2018] Sah, S.; Shah, R.; Govindan, A.; Varada, R.; Rex, K.; Varshney, U. Utilisation of 10-formyldihydrofolate as substrate by dihydrofolate reductase (DHFR) and 5-aminoimidazole-4-carboxamide ribonucleotide (AICAR) tranformylase/IMP cyclohydrolase (PurH) in Escherichia coli (2018), Microbiology, 164, 982-991 .
[Wan 2021] Wan, Q.; Bennett, B.C.; Wymore, T.; Li, Z.; Wilson, M.A.; Brooks, C.L.; Langan, P.; Kovalevsky, A.; Dealwis, C.G. Capturing the catalytic proton of dihydrofolate reductase Implications for general acid-Base catalysis (2021), ACS Catal., 11, 5873-5884 .
[Ribeiro 2019] Ribeiro, J.; Chavez-Pacheco, S.; De Oliveira, G.; Dos Santos Silva, C.; Giudice, J.; Libreros-Zuniga, G.; Dias, M. Crystal structures of the closed form of Mycobacterium tuberculosis dihydrofolate reductase in complex with dihydrofolate and antifolates (2019), Acta Crystallogr. D Struct. Biol., 75, 682-693 .
[Mueller 2017] Mueller, L.; Hauser, P.; Gauye, F.; Greub, G. Lausannevirus encodes a functional dihydrofolate reductase susceptible to proguanil (2017), Antimicrob. Agents Chemother., 61, e02573 .
[Bibi 2021] Bibi, M.; Qureshi, N.; Sadiq, A.; Farooq, U.; Hassan, A.; Shaheen, N.; Asghar, I.; Umer, D.; Ullah, A.; Khan, F.; Salman, M.; Bibi, A.; Rashid, U. Exploring the ability of dihydropyrimidine-5-carboxamide and 5-benzyl-2,4-diaminopyrimidine-based analogues for the selective inhibition of L. major dihydrofolate reductase (2021), Eur. J. Med. Chem., 210, 112986 .
[Kaur 2020] Kaur, S.; Bhattacharyya, R.; Banerjee, D. Hydrochlorothiazide and indapamide bind the NADPH binding site of bacterial dihydrofolate reductase results of an in-silico study and their implications (2020), In Silico Pharmacol., 8, 005 .
[Oyen 2017] Oyen, D.; Fenwick, R.B.; Aoto, P.C.; Stanfield, R.L.; Wilson, I.A.; Dyson, H.J.; Wright, P.E. Defining the structural basis for allosteric product release from E. coli dihydrofolate reductase using NMR relaxation dispersion (2017), J. Am. Chem. Soc., 139, 11233-11240 .
[Labine 2020] Labine, M.; DePledge, L.; Feirer, N.; Greenwich, J.; Fuqua, C.; Allen, K. Enzymatic and mutational analysis of the PruA pteridine reductase required for pterin-dependent control of biofilm formation in Agrobacterium tumefaciens (2020), J. Bacteriol., 202, e00098-20 .
[Babu 2021] Babu, C.S.; Lim, C. Influence of solution ionic strength on the stabilities of M20 loop conformations in apo E. coli dihydrofolate reductase (2021), J. Chem. Phys., 154, 195103 .
[Kimuda 2019] Kimuda, M.P.; Laming, D.; Hoppe, H.C.; Tastan Bishop, Oe. Identification of novel potential inhibitors of pteridine reductase 1 in Trypanosoma brucei via computational structure-based approaches and in vitro inhibition assays (2019), Molecules, 24, 142 .
[Ittarat 2018] Ittarat, W.; Pornthanakasem, W.; Mungthin, M.; Suwandittakul, N.; Leelayoova, S.; Tarnchompoo, B.; Yuthavong, Y.; Kongkasuriyachai, D.; Leartsakulpanich, U. Characterization of Plasmodium knowlesi dihydrofolate reductase-thymidylate synthase and sensitivity to antifolates (2018), Parasitol. Int., 67, 787-792 .
[Tassone 2021] Tassone, G.; Landi, G.; Linciano, P.; Francesconi, V.; Tonelli, M.; Tagliazucchi, L.; Costi, M.P.; Mangani, S.; Pozzi, C. Evidence of pyrimethamine and cycloguanil analogues as dual inhibitors of Trypanosoma brucei pteridine reductase and dihydrofolate reductase (2021), Pharmaceuticals, 14, 636 .
[Corral 2018] Corral, M.; Haywood, J.; Stehl, L.; Stubbs, K.; Murcha, M.; Mylne, J. Targeting plant dihydrofolate reductase with antifolates and mechanisms for genetic resistance (2018), Plant J., 95, 727-742 .
[Tobias 2018] Tobias, A.M.; Toska, D.; Lange, K.; Eck, T.; Bhat, R.; Janson, C.A.; Rotella, D.P.; Gubler, U.; Goodey, N.M. Expression, purification, and inhibition profile of dihydrofolate reductase from the filarial nematode Wuchereria bancrofti (2018), PLoS ONE, 13, e0197173 .
[Kozlowski 2021] Kozlowski, R.; Zhao, J.; Dyer, R.B. Acceleration of catalysis in dihydrofolate reductase by transient, site-specific photothermal excitation (2021), Proc. Natl. Acad. Sci. USA, 118, e2014592118 .
[Rodrigues 2019] Rodrigues, J.V.; Ogbunugafor, C.B.; Hartl, D.L.; Shakhnovich, E.I. Chimeric dihydrofolate reductases display properties of modularity and biophysical diversity (2019), Protein Sci., 28, 1359-1367 .